Pathway figure: Differential expression of genes involved in glycolysis pathway and TCA cycle during biofilm growth
Paper: Investigation of Aspergillus fumigatus biofilm formation by various “omics” approaches. Laetitia Muszkieta, et al. Front Microbiol. 2013;4:13. PMC3569664, F3
